# Met (MET proto-oncogene, receptor tyrosine kinase)

Organism: Homo sapiens
Source: Phospho.ELM

Substrates and sites (2):
- GAB1 (GRB2 associated binding protein 1): Y285 PSSTEADGELYVFNTPSGTSS; Y307 ETQMRHVSISYDIPPTPGNTY; Y373 PRTASDTDSSYCIPTAGMSPS; Y406 LRKDASSQDCYDIPRAFPSDR; Y447 SVSSEELDENYVPMNPNSPPR; Y472 SFTEPIQEANYVPMTPGTFDF; Y589 SSDSHDSEENYVPMNPNLSSE; Y627 IKPKGDKQVEYLDLDLDSGKS; Y659 GSSVADERVDYVVVDQQKTLA; PMID 10734310
- MET (MET proto-oncogene, receptor tyrosine kinase): Y1230 VADFGLARDMYDKEYYSVHNK; Y1234 GLARDMYDKEYYSVHNKTGAK; Y1235 LARDMYDKEYYSVHNKTGAKL; Y1349 AIFSTFIGEHYVHVNATYVNV; Y1356 GEHYVHVNATYVNVKCVAPYP; PMID 12475979, 1247597, 8302603, 7961992, 7731718, 7687741
